Organism: Shigella sonnei (strain Ss046)

Sub-pathway: NH(3) and pyruvate from D-alanine
Step 1 of 1: D-amino acid dehydrogenase, gene dadA (SSON_1181), UniProt Q3Z2V9, EC 1.4.99.-
  a D-alpha-amino acid + A + H2O = a 2-oxocarboxylate + AH2 + NH4(+) [RHEA:18125]
  Cofactors: FAD
  Function: Oxidative deamination of D-amino acids.

Pathway: D-alanine degradation (amino-acid degradation) in Shigella sonnei (strain Ss046).
